Organism: Homo sapiens

Regulation collected from pathway and interaction resources:
- E2F4 (Transcription factor E2F4) regulates transcription of [this gene product] [HTRIdb; PMID 17531812]
- NR1I2 (Nuclear receptor subfamily 1 group I member 2) induces transcription of [this gene product] [HTRI, HTRIdb, DoRothEA confidence D; PMID 19129222]
- NRL (Neural retina-specific leucine zipper protein) induces transcription of [this gene product] [ExTRI, NTNU.Curated; PMID 24664678]
- Binding partners, no direction known: KCNB1 [BioGRID, HPRD, Lit-BM-17; PMID 34535971, 12060745]

Intercellular roles and location: cell surface, ion channel, peripheral, plasma membrane, receptor, transmembrane, transporter

Target: KCNV2
Identifier: Q8TDN2
Protein name: Potassium voltage-gated channel subfamily V member 2